(2E,6E)-farnesyl diphosphate + NADPH + O2 + H(+) = (2E,6E)-omega-hydroxy-farnesyl diphosphate + NADP(+) + H2O
Rhea reaction RHEA:43988

Left side:
- (2E,6E)-farnesyl diphosphate [2-trans,6-trans-farnesyl diphosphate(3−)]: CHEBI:175763; formula C15H25O7P2, charge -3; SMILES CC(C)=CCC/C(C)=C/CC/C(C)=C/COP(=O)([O-])OP(=O)([O-])[O-]
- NADPH [NADPH(4−)]: CHEBI:57783; formula C21H26N7O17P3, charge -4; SMILES NC(=O)C1=CN([C@@H]2O[C@H](COP(=O)([O-])OP(=O)([O-])OC[C@H]3O[C@@H](n4cnc5c(N)ncnc54)[C@H](OP(=O)([O-])[O-])[C@@H]3O)[C@@H](O)[C@H]2O)C=CC1
- O2 [dioxygen]: CHEBI:15379; formula O2, charge 0; SMILES O=O
- H(+) [hydron]: CHEBI:15378; formula H, charge 1; SMILES [H+]
Right side:
- (2E,6E)-omega-hydroxy-farnesyl diphosphate [(2E,6E,10E)-ω-hydroxyfarnesyl diphosphate(3−)]: CHEBI:83958; formula C15H25O8P2, charge -3; SMILES C/C(=C\CC/C(C)=C/CC/C(C)=C/COP(=O)([O-])OP(=O)([O-])[O-])CO
- NADP(+) [NADP(3−)]: CHEBI:58349; formula C21H25N7O17P3, charge -3; SMILES NC(=O)c1ccc[n+]([C@@H]2O[C@H](COP(=O)([O-])OP(=O)([O-])OC[C@H]3O[C@@H](n4cnc5c(N)ncnc54)[C@H](OP(=O)([O-])[O-])[C@@H]3O)[C@@H](O)[C@H]2O)c1
- H2O [water]: CHEBI:15377; formula H2O, charge 0; SMILES O
Reaction SMILES (left to right): CC(C)=CCC/C(C)=C/CC/C(C)=C/COP(=O)([O-])OP(=O)([O-])[O-].NC(=O)C1=CN([C@@H]2O[C@H](COP(=O)([O-])OP(=O)([O-])OC[C@H]3O[C@@H](N4C=NC5=C4N=CN=C5N)[C@H](OP(=O)([O-])[O-])[C@@H]3O)[C@@H](O)[C@H]2O)C=CC1.O=O.[H+]>>C/C(=C\CC/C(C)=C/CC/C(C)=C/COP(=O)([O-])OP(=O)([O-])[O-])CO.NC(=O)C1=CC=C[N+]([C@@H]2O[C@H](COP(=O)([O-])OP(=O)([O-])OC[C@H]3O[C@@H](N4C=NC5=C4N=CN=C5N)[C@H](OP(=O)([O-])[O-])[C@@H]3O)[C@@H](O)[C@H]2O)=C1.[H]O[H]
Status: approved, chemically balanced.

Enzymes curated in Swiss-Prot (1 proteins, 1 organisms):
- Mycobacterium tuberculosis (strain ATCC 25618 / H37Rv): cyp124, Methyl-branched lipid omega-hydroxylase (P9WPP3; physiological direction left-to-right; experimental; PMID:19933331)

Literature: PMID:19933331
